A KEGG ortholog group

Reactions catalysed
* Anthranilate + L-Tryptophan + L-Alanine + 3 ATP <=> Fumiquinazoline F + 3 AMP + 3 Diphosphate + H2O (R12417)

Pathways
* Biosynthesis of various other secondary metabolites (map00997)
* Metabolic pathways (map01100)
* Biosynthesis of secondary metabolites (map01110)

Modules
* Fumiquinazoline biosynthesis, tryptophan + alanine + anthranilate => fumiquinazoline (M00901)

Name of this ortholog: fumiquinazoline F synthetase
KEGG ortholog K23665
Symbol: FMQA
EC: 6.3.2.-

Cross-references
* COG: COG1020 COG0318

References
* Ames BD and Walsh CT. Anthranilate-activating modules from fungal nonribosomal peptide assembly lines. Biochemistry 49:3351-65 (2010) doi:10.1021/bi100198y
* Lim FY et al. Co-ordination between BrlA regulation and secretion of the oxidoreductase FmqD directs selective accumulation of fumiquinazoline C to conidial tissues in Aspergillus fumigatus. Cell Microbiol 16:1267-83 (2014) doi:10.1111/cmi.12284
